IFITM3 (interferon induced transmembrane protein 3)
Homo sapiens, PhosphoSitePlus regulatory sites

Protein type: Cell surface; Membrane protein, integral
UniProt: Q01628

Modified sites with a known effect (1):
- Y20 phosphorylation: NSGQPPNyEMLKEEH | function: activity, induced; ubiquitination; intracellular localization | process: endocytosis, inhibited | note: ubiquitination, decreased | PMID 23055554; 24627473; 26354436; 29263263
